NAD-dependent formate dehydrogenase (EC 1.17.1.9): catalytic mechanism

NAD-dependent formate dehydrogenase (FDH) catalyses the NAD+-dependent oxidation of a formate anion to carbon dioxide coupled with the reduction of NAD+ to NADH. Formate/glycerate and related dehydrogenases of the D-specific 2-hydroxy acid dehydrogenase family have two highly similar subdomains of the alpha/beta form, with NAD binding occurring in the cleft between subdomains. NAD contacts are primarily to the Rossmann-fold NAD-binding domain which is inserted within the linear sequence of the more diverse flavodoxin-like catalytic subdomain. Some related proteins have similar structural subdomain but with a tandem arrangement of the catalytic and NAD-binding subdomains in the linear sequence. FDHs of this family contain no metal ions or prosthetic groups. Catalysis occurs though direct transfer of the hydride ion to NAD+ without the stages of acid-base catalysis typically found in related dehydrogenases. FDHs are found in all methylotrophic microorganisms in energy production from C1 compounds such as methanol, and in the stress responses of plants [PMID:9178506, PMID:12144528, PMID:11921099]. NAD-dependent FDH is useful in cofactor regeneration in asymmetrical biocatalytic reduction processes, where FDH irreversibly oxidises formate to carbon dioxide, while reducing the oxidised form of the cofactor to the reduced form.
Reference protein: Formate dehydrogenase,  (P33160) of Pseudomonas sp. (strain 101) (Achromobacter parvulus T1)
Reaction: formate (CHEBI:15740) + NAD(1-) (CHEBI:57540) => carbon dioxide (CHEBI:16526) + NADH(2-) (CHEBI:57945)

Catalytic residues:
- Asn147 (Asn146 in PDB 2nac chain A, CATH 3.40.50.720): electrostatic stabiliser
- Arg285 (Arg284 in PDB 2nac chain A, CATH 3.40.50.720): electrostatic stabiliser
- Gln314 (Gln313 in PDB 2nac chain A, CATH 3.40.50.720): modifies pKa
- His333 (His332 in PDB 2nac chain A, CATH 3.40.50.720): enhance reactivity

Mechanism proposal 1 (rating 3 of 3): In the transition state of this reaction, a hydride ion leaves the formate and attacks the C4N of the positively charge nicotinamide moiety of NAD. The active site of the protein serves to modify the electrostatics to favour the neutral species, rather than the charged ones.
Step 1. 
References: Site-directed mutagenesis of the formate dehydrogenase active centre: role of the His332-Gln313pair in enzyme catalysis (PMID:8706817); High resolution structures of holo and apo formate dehydrogenase. (PMID:8114093); Expression cassettes for formaldehyde and fluoroacetate resistance, two dominant markers in Saccharomyces cerevisiae. (PMID:9178506); Engineering of coenzyme specificity of formate dehydrogenase from Saccharomyces cerevisiae. (PMID:12144528); Functional analysis of structural genes for NAD(+)-dependent formate dehydrogenase in Saccharomyces cerevisiae. (PMID:11921099); Catalytic mechanism and application of formate dehydrogenase. (PMID:15627379); Molecular modeling of formate dehydrogenase: the formation of the Michaelis complex. (PMID:22702728)
